Lactose degradation in Streptococcus pyogenes serotype M12 (strain MGAS9429)

Class: Carbohydrate metabolism

Sub-pathway: D-galactose 6-phosphate and beta-D-glucose from lactose 6-phosphate
Step 1 of 1: 6-phospho-beta-galactosidase, gene lacG (MGAS9429_Spy1635), UniProt Q1JK01, EC 3.2.1.85
  a 6-phospho-beta-D-galactoside + H2O = D-galactose 6-phosphate + an alcohol [RHEA:24568]
  Evidence for the pathway: by sequence model
